Enzyme: [methionine synthase] reductase
EC 1.16.1.8
Class: Oxidoreductases > Oxidizing metal ions > With NAD+ or NADP+ as acceptor
Systematic name: [methionine synthase]-methylcob(III)alamin,S-adenosyl-L-homocysteine:NADP+ oxidoreductase
Also called: methionine synthase cob(II)alamin reductase (methylating); methionine synthase reductase; [methionine synthase]-cobalamin methyltransferase (cob(II)alamin reducing); [methionine synthase]-methylcob(I)alamin,S-adenosylhomocysteine:NADP+ oxidoreductase

[Reaction]
  2 [methionine synthase]-methylcob(III)alamin + 2 S-adenosyl-L-homocysteine + NADP+ = 2 [methionine synthase]-cob(II)alamin + NADPH + H+ + 2 S-adenosyl-L-methionine

[Reactions in KEGG]
  2 S-Adenosyl-L-methionine + 2 [Methionine synthase]-cob(II)alamin + NADPH + H+ <=> 2 [Methionine synthase]-methylcob(III)alamin + 2 S-Adenosyl-L-homocysteine + NADP+ (R05182)

[Substrates]
  [methionine synthase]-methylcob(III)alamin; S-adenosyl-L-homocysteine; NADP+

[Products]
  [methionine synthase]-cob(II)alamin; NADPH; H+; S-adenosyl-L-methionine

[Comment]
  In humans, the enzyme is a flavoprotein containing FAD and FMN. The substrate of the enzyme is the inactivated cobalt(II) form of EC 2.1.1.13, methionine synthase. Electrons are transferred from NADPH to FAD to FMN. Defects in this enzyme lead to hereditary hyperhomocysteinemia.

[Orthologs]
  methionine synthase reductase (MTRR, K00597): human MTRR

[History]
  EC 1.16.1.8 created 1999 as EC 2.1.1.135, transferred 2003 to EC 1.16.1.8, modified 2020

[References]
  Leclerc D et al. Cloning and mapping of a cDNA for methionine synthase reductase, a flavoprotein defective in patients with homocystinuria. Proc Natl Acad Sci U S A 95:3059-64 (1998) PMID:9501215
  Olteanu H and Banerjee R. Human methionine synthase reductase, a soluble P-450 reductase-like dual flavoprotein, is sufficient for NADPH-dependent methionine synthase activation. J Biol Chem 276:35558-63 (2001) PMID:11466310
  Olteanu H et al. Differences in the efficiency of reductive activation of methionine synthase and exogenous electron acceptors between the common polymorphic variants of human methionine synthase reductase. Biochemistry 41:13378-85 (2002) PMID:12416982
